TGF-Beta-induced cell motility requires downregulation of ARHGAPs to sustain Rac1 activity
TGF-β-induced cell motility requires downregulation of ARHGAPs to sustain Rac1 activity. Mitsuyoshi Motizuki, et al. J Biol Chem. 2021 Jan-Jun;296:100545. PMC8079281, F8

Signaling pathway leading to Rac1 activation by TGF-β signaling.

Possible Homo sapiens genes, matched automatically to the figure's text: VAV1, VAV2, RAC1, SMAD3, ARHGAP24, ARHGAP22
Possible Mus musculus genes, matched automatically to the figure's text: Vav1, Vav2, Rac1, Smad3, Arhgap24, Arhgap22
